An enzyme

[Reaction]
S-adenosyl-L-methionine + a (4E,8E)-sphinga-4,8-dienine ceramide = S-adenosyl-L-homocysteine + a 9-methyl-(4E,8E)-sphinga-4,8-dienine ceramide

[Reactions in KEGG]
S-Adenosyl-L-methionine + (4E,8E)-Sphinga-4,8-dienine ceramide <=> S-Adenosyl-L-homocysteine + 9-Methyl-(4E,8E)-sphinga-4,8-dienine ceramide (R11193)

[Substrates]
S-adenosyl-L-methionine; (4E,8E)-sphinga-4,8-dienine ceramide

[Products]
S-adenosyl-L-homocysteine; 9-methyl-(4E,8E)-sphinga-4,8-dienine ceramide

The enzyme described above: sphingolipid C9-methyltransferase
EC 2.1.1.317
Class: Transferases > Transferring one-carbon groups > Methyltransferases
Systematic name: S-adenosyl-L-methionine:(4E,8E)-sphinga-4,8-dienine ceramide C-methyltransferase

[Comment]
The enzyme, characterized from the fungi Komagataella pastoris and Fusarium graminearum, acts only on ceramides and has no activity with free sphingoid bases or glucosylceramides.

[Orthologs]
sphingolipid C9-methyltransferase (K20238)

[History]
EC 2.1.1.317 created 2015

[References]
Ternes P et al. Identification of fungal sphingolipid C9-methyltransferases by phylogenetic profiling. J Biol Chem 281:5582-92 (2006) PMID:16339149
Ramamoorthy V et al. Sphingolipid C-9 methyltransferases are important for growth and virulence but not for sensitivity to antifungal plant defensins in Fusarium graminearum. Eukaryot Cell 8:217-29 (2009) PMID:19028992
